One subsystem of OptFlux repository model iVW583, a genome-scale metabolic model of an organism that the file does not name: 4 reactions and 4 genes.

1. undecaprenol kinase, EC 2.7.1.66
   ATP + UDC ⇌ ADP + UDCP  (cytoplasm)
   Genes: Contig1134.orf2

2. undecaprenol kinase, EC 2.7.1.66
   ATP + UDC ⇌ ADP + UDCP  (cytoplasm)
   Genes: Contig1695.orf4

3. undecaprenol kinase, EC 2.7.1.66
   ATP + UDC ⇌ ADP + UDCP  (cytoplasm)
   Genes: Contig1887.orf1

4. undecaprenol kinase, EC 2.7.1.66
   ATP + UDC ⇌ ADP + UDCP  (cytoplasm)
   Genes: Contig1996.orf1

Subsystem: Peptidoglycan biosynthesis